Organism: Homo sapiens
Source: CollecTRI2 (part 2 of 2)
Regulator class: transcription cofactor
Content: signed links from curated resources and from text mining of abstracts (ExTRI2); counts in brackets are statements of an increase or a decrease

Activated targets, continued:
- SATB2: ExTRI2; PMID 33124191
- SERPINE1: ExTRI2 (7 up, 0 down); PMID 17671970, 23235480, 25446993, 27759037, 16169848
- SFTPA1: ExTRI2; PMID 11713256, 16581766
- SFTPB: ExTRI2; PMID 11076796
- SLC15A1: ExTRI2; PMID 25016014
- SLC1A2: ExTRI2, NTNU Curated; PMID 21852380
- SLC25A38: ExTRI2; PMID 35411037
- SLC2A1: ExTRI2; PMID 22658979
- SLC6A4: ExTRI2; PMID 26024595
- SMAD3: ExTRI2 (2 up, 0 down); PMID 27769780, 9679060, 25348957
- SMPD3: ExTRI2 (2 up, 0 down); PMID 27013100
- SNAI1: ExTRI2; PMID 27566588, 33221433
- SNAI2: ExTRI2 (3 up, 0 down); PMID 36932397, 36384125, 32737855
- SOX2: ExTRI2; PMID 33190089
- SOX4: ExTRI2; PMID 22072553
- SOX9: ExTRI2 (3 up, 0 down); PMID 29145650, 15623506, 12732631, 21628799
- SP3: ExTRI2; PMID 25342743
- SPHK1: ExTRI2; PMID 26590717
- SPIB: ExTRI2; PMID 11864910
- SPTB: ExTRI2; PMID 10480893, 15371553
- SREBF1: ExTRI2; PMID 25348957
- SRY: ExTRI2; PMID 29145650
- STAR: ExTRI2 (5 up, 0 down); PMID 21047949, 19282384, 34606743, 15550512, 12933667, 15026184, 24265455, 19150388
- STAT2: ExTRI2; PMID 8848048
- STAT3: ExTRI2 (2 up, 0 down); PMID 11773079, 29531159, 15649887, 22142222
- STAT5A: ExTRI2; PMID 12091337
- STAT6: ExTRI2 (4 up, 0 down); PMID 15145939, 11574547, 10373589, 14757047
- STRA8: ExTRI2 (4 up, 0 down); PMID 23785470
- STRIP2: ExTRI2; PMID 36639675
- SUCO: ExTRI2; PMID 9887100
- SYT1: ExTRI2; PMID 14576180
- TAGLN: ExTRI2 (2 up, 0 down); PMID 11988486, 16876108
- TAS2R64P (taste 2 receptor member 64, pseudogene): ExTRI2 (3 up, 0 down); PMID 16840538, 24469058, 15199112, 14966289
- TCF4: ExTRI2 (2 up, 0 down); PMID 18177486, 36639009, 23613959
- TERT: ExTRI2 (2 up, 0 down); PMID 35711680, 14678994
- TFAP2A: ExTRI2 (2 up, 0 down); PMID 12586840
- TFDP1: ExTRI2 (2 up, 0 down); PMID 8932363
- TGFB1 (transforming growth factor beta 1): ExTRI2 (2 up, 0 down); PMID 28148567, 9689110, 16817232
- TGFB2: ExTRI2 (3 up, 0 down); PMID 10567368, 36727157, 16787918
- TH: ExTRI2 (3 up, 0 down); PMID 9645965, 11108136, 15541904, 20374418
- THRSP: ExTRI2; PMID 11448969
- TIMELESS: ExTRI2; PMID 33971927
- TINCR: ExTRI2; PMID 30720068
- TJP1: ExTRI2; PMID 31418947
- TLR2: ExTRI2; PMID 17728249
- TLX1: ExTRI2; PMID 17213805
- TMPRSS2: ExTRI2; PMID 22174411
- TNF: ExTRI2 (12 up, 1 down); PMID 19060202, 10760264, 17532302, 16365438, 31346317, 10913190, 12606779, 16483936 and 4 more
- TNFRSF10B: ExTRI2; PMID 17027647, 27612013
- TNFRSF6B: ExTRI2; PMID 17301127
- TP53: ExTRI2, TRRUST (30 up, 5 down); PMID 15154850, 18552833, 11358491, 19805293, 12165799, 14759370, 15657427, 10196247 and 30 more
- TP73: ExTRI2; PMID 10648616, 12639967
- TSHB: ExTRI2; PMID 10931853
- TSR1: ExTRI2; PMID 32102773
- TUBB3: ExTRI2; PMID 24014683
- TWIST1: ExTRI2 (2 up, 0 down); PMID 26141861
- UBE2B: ExTRI2; PMID 10702269
- UBE2C: ExTRI2; PMID 21454660
- VCAM1: ExTRI2; PMID 9096323
- VEGFA (vascular endothelial growth factor A): ExTRI2 (4 up, 1 down); PMID 20368990, 15735682, 15003169, 23756865, 8917528, 25780088, 21602890, 21670961 and 1 more
- WT1: ExTRI2; PMID 18064385
- WTAP: ExTRI2; PMID 34999731
- XDH: ExTRI2; PMID 35154100
- XRCC1: ExTRI2; PMID 22198154
- XRCC6: ExTRI2 (2 up, 0 down); PMID 33637687

Repressed targets (63):
- ABCA1 (ATP binding cassette subfamily A member 1): ExTRI2; PMID 23686490
- ADIPOQ (adiponectin, C1Q and collagen domain containing): ExTRI2; PMID 11818964
- AGTR1 (angiotensin II receptor type 1): ExTRI2 (0 up, 4 down); PMID 14567501
- AXIN1 (axin 1): ExTRI2; PMID 30279231
- BACH1 (BTB domain and CNC homolog 1): ExTRI2; PMID 30279231
- BCL2L1 (BCL2 like 1): ExTRI2; PMID 23908595
- CCL2 (C-C motif chemokine ligand 2): ExTRI2 (1 up, 2 down); PMID 17932106, 33431788, 34949827, 28113136, 26247921
- CCN2 (cellular communication network factor 2): ExTRI2; PMID 25446993, 28148567, 18486259
- CD274 (CD274 molecule): ExTRI2 (3 up, 1 down); PMID 32203167, 34830196, 36456744
- CD34 (CD34 molecule): ExTRI2; PMID 37691195
- CDH5 (cadherin 5): ExTRI2; PMID 21555743
- CIC (capicua transcriptional repressor): ExTRI2; PMID 34642317
- CYBB (cytochrome b-245 beta chain): ExTRI2 (2 up, 1 down); PMID 10570299, 33637687, 11483597
- DDX21 (DExD-box helicase 21): ExTRI2; PMID 28790157
- DKK3 (dickkopf Wnt signaling pathway inhibitor 3): ExTRI2; PMID 30279231
- EDN1 (endothelin 1): ExTRI2 (1 up, 1 down); PMID 12060564, 11278891
- EGFR (epidermal growth factor receptor): ExTRI2, TRRUST (1 up, 1 down); PMID 21464950, 26820293, 33221996, 32203567, 35013116
- EIF4EBP1 (eukaryotic translation initiation factor 4E binding protein 1): ExTRI2; PMID 33850273
- EOMES (eomesodermin): ExTRI2; PMID 19433445
- EP300 (EP300 lysine acetyltransferase): ExTRI2, TRRUST; PMID 15154850, 15225550
- EPCAM (epithelial cell adhesion molecule): ExTRI2 (0 up, 2 down); PMID 11505407
- EPHB2 (EPH receptor B2): ExTRI2; PMID 19366806
- ESAM (endothelial cell adhesion molecule): ExTRI2; PMID 21555743
- FABP4 (fatty acid binding protein 4): ExTRI2 (1 up, 1 down); PMID 11884404, 22342728
- FDPS (farnesyl diphosphate synthase): ExTRI2, TFactS (2 up, 1 down); PMID 9651391
- FOXA2 (forkhead box A2): ExTRI2 (2 up, 1 down); PMID 12509444, 9512550
- FOXO4 (forkhead box O4): ExTRI2 (1 up, 1 down); PMID 12964026, 38037460
- FTH1 (ferritin heavy chain 1): ExTRI2; PMID 16611629
- FUT2 (fucosyltransferase 2 (H blood group)): ExTRI2 (0 up, 2 down); PMID 32203567
- FUT3 (fucosyltransferase 3 (Lewis blood group)): ExTRI2 (0 up, 2 down); PMID 32203567
- GCG (glucagon): ExTRI2 (1 up, 2 down); PMID 10862760, 15590659
- GH1 (growth hormone 1): ExTRI2 (1 up, 1 down); PMID 10525051, 22890843
- GNRHR (gonadotropin releasing hormone receptor): ExTRI2; PMID 12947046
- HBG1 (hemoglobin subunit gamma 1): ExTRI2 (1 up, 1 down); PMID 11917012, 27022141, 23607989
- HMGCS2 (3-hydroxy-3-methylglutaryl-CoA synthase 2): ExTRI2 (1 up, 1 down); PMID 9651391
- HRAS (HRas proto-oncogene, GTPase): ExTRI2; PMID 32130888
- IDO1 (indoleamine 2,3-dioxygenase 1): ExTRI2 (1 up, 1 down); PMID 32912307
- IL2 (interleukin 2): ExTRI2 (2 up, 3 down); PMID 19433445, 17227776, 32308765, 26359093
- ITPK1 (inositol-tetrakisphosphate 1-kinase): ExTRI2; PMID 22308441
- KRT18 (keratin 18): ExTRI2 (1 up, 1 down); PMID 12140315
- LDHA (lactate dehydrogenase A): ExTRI2; PMID 20368990
- LPL (lipoprotein lipase): ExTRI2 (1 up, 2 down); PMID 10753956, 11884404
- MDM2 (MDM2 proto-oncogene): ExTRI2 (1 up, 1 down); PMID 9070653, 9194564, 21220944
- MGLL (monoglyceride lipase): ExTRI2 (0 up, 4 down); PMID 32483456
- NFAT5 (nuclear factor of activated T cells 5): ExTRI2; PMID 30279231
- NFKBIA (NFKB inhibitor alpha): ExTRI2; PMID 26247921
- NOS2 (nitric oxide synthase 2): ExTRI2 (1 up, 2 down); PMID 29645094, 10848596, 24014650, 24459328, 23824843
- NPHS1 (NPHS1 adhesion molecule, nephrin): ExTRI2 (1 up, 1 down); PMID 23200848
- NR3C2 (nuclear receptor subfamily 3 group C member 2): ExTRI2 (0 up, 2 down); PMID 25707758
- NR4A1 (nuclear receptor subfamily 4 group A member 1): ExTRI2 (0 up, 2 down); PMID 36565944
- PAX7 (paired box 7): ExTRI2; PMID 26632666
- PCK1 (phosphoenolpyruvate carboxykinase 1): ExTRI2, TFactS (1 up, 1 down); PMID 8626493
- PRB3 (proline rich protein BstNI subfamily 3): ExTRI2; PMID 9281303
- SELE (selectin E): ExTRI2 (1 up, 1 down); PMID 9096323, 27789289, 15671023, 10974035
- SETDB1 (SET domain bifurcated histone lysine methyltransferase 1): NTNU Curated; PMID 18319327
- SKP2 (S-phase kinase associated protein 2): ExTRI2; PMID 14998493
- SLC7A11 (solute carrier family 7 member 11): ExTRI2; PMID 35668064
- SRC (SRC proto-oncogene, non-receptor tyrosine kinase): ExTRI2 (1 up, 2 down); PMID 19874196, 37097149
- TCL1A (TCL1 family AKT coactivator A): ExTRI2; PMID 17548807
- TET2 (tet methylcytosine dioxygenase 2): ExTRI2; PMID 35502657
- TNFSF11 (TNF superfamily member 11): ExTRI2; PMID 36333322
- VRK1 (VRK serine/threonine kinase 1): ExTRI2 (0 up, 2 down); PMID 18612383
- VRK2 (VRK serine/threonine kinase 2): ExTRI2; PMID 18612383

Targets with no sign in the literature, given a positive sign by the database's default rules (146):
- ABL1 (ABL proto-oncogene 1, non-receptor tyrosine kinase): ExTRI2; PMID 16648821
- ACTA1 (actin alpha 1, skeletal muscle): ExTRI2; PMID 22241478
- ADORA2A (adenosine A2a receptor): TFactS
- AGO2 (argonaute RISC catalytic component 2): ExTRI2; PMID 30305728
- ALAS2 (5'-aminolevulinate synthase 2): ExTRI2; PMID 16904069
- ALX1 (ALX homeobox 1): ExTRI2; PMID 12929931
- APBB1 (amyloid beta precursor protein binding family B member 1): ExTRI2; PMID 33938178
- ARC (activity regulated cytoskeleton associated protein): ExTRI2; PMID 24089016
- BAG3 (BAG cochaperone 3): ExTRI2; PMID 35066290
- BCAT2 (branched chain amino acid transaminase 2): ExTRI2; PMID 32467562
- BCO1 (beta-carotene oxygenase 1): ExTRI2; PMID 23327966
- BMI1 (BMI1 proto-oncogene, polycomb ring finger): ExTRI2; PMID 23796898
- BMP2 (bone morphogenetic protein 2): ExTRI2; PMID 22133875
- BNIP3 (BCL2 interacting protein 3): ExTRI2; PMID 28704726
- CCN5 (cellular communication network factor 5): ExTRI2; PMID 17170219
- CCNB2 (cyclin B2): ExTRI2; PMID 20404349
- CCNE1 (cyclin E1): ExTRI2; PMID 22113303
- CD36 (CD36 molecule (CD36 blood group)): ExTRI2; PMID 30530904
- CD40 (CD40 molecule): ExTRI2; PMID 17114447
- CDH2 (cadherin 2): ExTRI2; PMID 27769780
- CHAT (choline O-acetyltransferase): ExTRI2; PMID 30568864, 27637156
- CHEK1 (checkpoint kinase 1): ExTRI2; PMID 17272271
- CHGA (chromogranin A): ExTRI2; PMID 10570944
- CUX1 (cut like homeobox 1): ExTRI2; PMID 10852958
- CYP19A1 (cytochrome P450 family 19 subfamily A member 1): ExTRI2; PMID 23846817, 12520731
- CYP1A1 (cytochrome P450 family 1 subfamily A member 1): ExTRI2; PMID 3581284
- CYP1B1 (cytochrome P450 family 1 subfamily B member 1): ExTRI2; PMID 16840538
- CYP8B1 (cytochrome P450 family 8 subfamily B member 1): ExTRI2; PMID 24226095
- DROSHA (drosha ribonuclease III): ExTRI2; PMID 24009686
- EEF1A1 (eukaryotic translation elongation factor 1 alpha 1): ExTRI2; PMID 36420535
- ENO1 (enolase 1): ExTRI2; PMID 34547627
- ERCC1 (ERCC excision repair 1, endonuclease non-catalytic subunit): IntAct; PMID 25314079
- ETV4 (ETS variant transcription factor 4): ExTRI2; PMID 10915220
- EXOC4 (exocyst complex component 4): ExTRI2; PMID 27769780
- FAAP20 (FA core complex associated protein 20): ExTRI2; PMID 32763975
- FABP7 (fatty acid binding protein 7): ExTRI2; PMID 20111703
- FMOD (fibromodulin): ExTRI2; PMID 27212030
- FN1 (fibronectin 1): ExTRI2; PMID 25446993
- GAP43 (growth associated protein 43): ExTRI2; PMID 19057620
- GATA3 (GATA binding protein 3): ExTRI2; PMID 25154413
- GBP2 (guanylate binding protein 2): ExTRI2; PMID 17293456
- GEM (GTP binding protein overexpressed in skeletal muscle): ExTRI2; PMID 24586148
- GFAP (glial fibrillary acidic protein): ExTRI2; PMID 14770186
- GRIA1 (glutamate ionotropic receptor AMPA type subunit 1): ExTRI2; PMID 33446662
- GRIA2 (glutamate ionotropic receptor AMPA type subunit 2): ExTRI2; PMID 33446662
- GSR (glutathione-disulfide reductase): ExTRI2; PMID 34584907
- HIC1 (HIC ZBTB transcriptional repressor 1): ExTRI2; PMID 28538185
- HINT1 (histidine triad nucleotide binding protein 1): ExTRI2; PMID 32636443
- HLA-C (major histocompatibility complex, class I, C): ExTRI2; PMID 22771340
- HOTAIR (HOX transcript antisense RNA): ExTRI2; PMID 23375982
- HOXA5 (homeobox A5): ExTRI2; PMID 33384715
- HSD17B10 (hydroxysteroid 17-beta dehydrogenase 10): ExTRI2; PMID 32703935
- HTT (huntingtin): ExTRI2; PMID 27989401
- IGLL1 (immunoglobulin lambda like polypeptide 1): ExTRI2; PMID 12748286
- IL1B (interleukin 1 beta): ExTRI2; PMID 20306478
- ILK (integrin linked kinase): ExTRI2; PMID 16987993
- IQGAP1 (IQ motif containing GTPase activating protein 1): ExTRI2; PMID 32238831
- ITGB3 (integrin subunit beta 3): ExTRI2; PMID 17439948
- ITM2C (integral membrane protein 2C): ExTRI2; PMID 22207202
- KAT2A (lysine acetyltransferase 2A): ExTRI2; PMID 36636166
- KAT5 (lysine acetyltransferase 5): ExTRI2; PMID 16001085
- KITLG (KIT ligand): ExTRI2; PMID 19197368
- KLF1 (KLF transcription factor 1): ExTRI2; PMID 11259590
- KLF13 (KLF transcription factor 13): ExTRI2; PMID 12758070
- KLF9 (KLF transcription factor 9): ExTRI2; PMID 33184061
- KPNA1 (karyopherin subunit alpha 1): ExTRI2; PMID 10801418
- KPNA2 (karyopherin subunit alpha 2): ExTRI2; PMID 10801418
- LCN2 (lipocalin 2): ExTRI2; PMID 9339356
- LHB (luteinizing hormone subunit beta): Pavlidis2021; PMID 22508984
- LYN (LYN proto-oncogene, Src family tyrosine kinase): ExTRI2; PMID 22431075
- MAP2 (microtubule associated protein 2): ExTRI2; PMID 28002468
- MAP4 (microtubule associated protein 4): ExTRI2; PMID 28002468
- MEF2C (myocyte enhancer factor 2C): ExTRI2; PMID 30269375
- MGAM (maltase-glucoamylase): ExTRI2; PMID 20425755
- MIR375 (microRNA 375): ExTRI2; PMID 34813772
- MLH1 (mutL homolog 1): ExTRI2; PMID 24035280
- MMP13 (matrix metallopeptidase 13): ExTRI2; PMID 17179173
- MOB1A (MOB kinase activator 1A): ExTRI2; PMID 35349706
- MTG1 (mitochondrial ribosome associated GTPase 1): ExTRI2; PMID 10085123
- NAT1 (N-acetyltransferase 1): ExTRI2; PMID 32487734
- NBN (nibrin): ExTRI2; PMID 23291854
- NFATC1 (nuclear factor of activated T cells 1): ExTRI2; PMID 20466061
- NFE2 (nuclear factor, erythroid 2): ExTRI2; PMID 11154691, 11997509
- NKX2-5 (NK2 homeobox 5): ExTRI2; PMID 25797917
- NOL3 (nucleolar protein 3): ExTRI2; PMID 24089016
- NOS1 (nitric oxide synthase 1): ExTRI2; PMID 16781079
- NOX4 (NADPH oxidase 4): ExTRI2; PMID 37874694
- NPY (neuropeptide Y): ExTRI2; PMID 34048869, 33291119
- NQO1 (NAD(P)H quinone dehydrogenase 1): ExTRI2; PMID 26827641
- NR1H4 (nuclear receptor subfamily 1 group H member 4): ExTRI2; PMID 26867564
- OSCAR (osteoclast associated Ig-like receptor): ExTRI2; PMID 20466061
- PAPPA (pappalysin 1): ExTRI2; PMID 31990681
- PDE3B (phosphodiesterase 3B): ExTRI2; PMID 16702214
- PDGFB (platelet derived growth factor subunit B): ExTRI2; PMID 22488213
- PER2 (period circadian regulator 2): ExTRI2; PMID 25888034
- PGK1 (phosphoglycerate kinase 1): ExTRI2; PMID 21048961
- PHLDA1 (pleckstrin homology like domain family A member 1): ExTRI2; PMID 37155089
- PHOX2A (paired like homeobox 2A): ExTRI2; PMID 16330553
- PIAS1 (protein inhibitor of activated STAT 1): ExTRI2; PMID 14670297
- PODXL (podocalyxin like): ExTRI2; PMID 19605546
- POMC (proopiomelanocortin): ExTRI2; PMID 36889283
- PPP1R15A (protein phosphatase 1 regulatory subunit 15A): ExTRI2; PMID 29539420
- PPP2CA (protein phosphatase 2 catalytic subunit alpha): ExTRI2; PMID 29530069
- PRAP1 (proline rich acidic protein 1): ExTRI2; PMID 31346317
- PRRX1 (paired related homeobox 1): ExTRI2; PMID 30962627
- PTX3 (pentraxin 3): ExTRI2; PMID 21048961
- PYGO2 (pygopus family PHD finger 2): ExTRI2; PMID 34234873
- RAB22A (RAB22A, member RAS oncogene family): ExTRI2; PMID 32685017
- RARA (retinoic acid receptor alpha): ExTRI2, TRRUST; PMID 21110951
- RB1 (RB transcriptional corepressor 1): ExTRI2; PMID 24853677
- RB1CC1 (RB1 inducible coiled-coil 1): ExTRI2; PMID 36394358
- RBM15 (RNA binding motif protein 15): ExTRI2; PMID 35381326
- RBM47 (RNA binding motif protein 47): ExTRI2; PMID 37660095
- RELN (reelin): ExTRI2; PMID 20018181
- RETN (resistin): ExTRI2; PMID 21048961, 11901161
- RS1 (retinoschisin 1): TRRUST; PMID 18927113
- S100A4 (S100 calcium binding protein A4): TRRUST; PMID 17143014
- SCO2 (synthesis of cytochrome C oxidase 2): ExTRI2; PMID 34369624
- SHH (sonic hedgehog signaling molecule): ExTRI2; PMID 20207472
- SLC25A19 (solute carrier family 25 member 19): ExTRI2; PMID 12084707
- SLC2A4 (solute carrier family 2 member 4): ExTRI2; PMID 34813504, 25086780
- SLC51A (solute carrier family 51 member A): ExTRI2; PMID 26867564
- SLC51B (SLC51 subunit beta): ExTRI2; PMID 26867564
- SLC5A1 (solute carrier family 5 member 1): ExTRI2; PMID 25936754, 25600494
- SMAD2 (SMAD family member 2): ExTRI2; PMID 17074756
- SMAD4 (SMAD family member 4): ExTRI2; PMID 27769780
- SOCS3 (suppressor of cytokine signaling 3): ExTRI2; PMID 18571793, 17947670
- SOX10 (SRY-box transcription factor 10): ExTRI2; PMID 30560112
- STK38L (serine/threonine kinase 38 like): ExTRI2; PMID 31427083
- STRAP (serine/threonine kinase receptor associated protein): ExTRI2; PMID 32527012
- TCF3 (transcription factor 3): ExTRI2; PMID 22207202
- TFF1 (trefoil factor 1): ExTRI2; PMID 16467117, 27246191, 26116361
- TGFB3 (transforming growth factor beta 3): ExTRI2; PMID 28148567
- TIGAR (TP53 induced glycolysis regulatory phosphatase): ExTRI2; PMID 34369624
- TIMM50 (translocase of inner mitochondrial membrane 50): ExTRI2; PMID 21621504
- TNFAIP3 (TNF alpha induced protein 3): ExTRI2; PMID 26247921
- TNFRSF8 (TNF receptor superfamily member 8): ExTRI2; PMID 36456744
- TNFSF10 (TNF superfamily member 10): ExTRI2; PMID 27612013
- TRIM22 (tripartite motif containing 22): TRRUST; PMID 23670564
- UCP1 (uncoupling protein 1): ExTRI2; PMID 11050084, 19194461
- WRN (WRN RecQ like helicase): ExTRI2; PMID 20428248
- XIAP (X-linked inhibitor of apoptosis): ExTRI2; PMID 24566868
- YAP1 (Yes1 associated transcriptional regulator): ExTRI2; PMID 31171701
- ZEB1 (zinc finger E-box binding homeobox 1): ExTRI2; PMID 35982471, 30505323
- ZNF106 (zinc finger protein 106): ExTRI2; PMID 28680062
- ZSCAN2 (zinc finger and SCAN domain containing 2): ExTRI2; PMID 35244684

Regulator: CREBBP (CREB binding lysine acetyltransferase)
